MNXR164815: plant 3beta-hydroxysteroid-4alpha-carboxylate 3-dehydrogenase (decarboxylating)

Reaction: NADH + CO2 + H(+) + 5alpha-cholest-7-en-3-one = 3beta-Hydroxy-5alpha-cholest-7-ene-4alpha-carboxylate + NAD(+)
Mass and charge balanced.
EC numbers: 1.1.1.418 (plant 3beta-hydroxysteroid-4alpha-carboxylate 3-dehydrogenase (decarboxylating))

The same reaction in each source database:
- MetaCyc RXN-20441: 4alpha-carboxy-5alpha-cholest-7-en-3beta-ol + NAD+ => lathosterone + NADH + CO2
